Relations of Homo sapiens 3-oxoicosanoyl-CoA in Recon X, through Pathway Commons
The pairs below are inferred automatically from reactions and complexes. Any citations are for those, not for the pair itself.

3-oxoicosanoyl-CoA is produced from 3-hydroxyicosanoyl-CoA [PMID 10479480]; malonyl-CoA(5-) [PMID 10479480]; stearoyl-CoA(4-) [PMID 10479480].
3-oxoicosanoyl-CoA is used to produce 3-hydroxyicosanoyl-CoA [PMID 10479480].